Pathway: LOS core biosynthesis
Organism: Neisseria meningitidis serogroup A / serotype 4A (strain DSM 15465 / Z2491)

Class: Bacterial outer membrane biogenesis

Member: Phosphoheptose isomerase, gene gmhA (NMA0340), UniProt P0A0Y5, EC 5.3.1.28
  2 D-sedoheptulose 7-phosphate = D-glycero-alpha-D-manno-heptose 7-phosphate + D-glycero-beta-D-manno-heptose 7-phosphate [RHEA:27489]
  Cofactors: Zn(2+)
  Location: Cytoplasm
Member: D-glycero-beta-D-manno-heptose-1,7-bisphosphate 7-phosphatase, gene gmhB (NMA0405), UniProt Q9JWE9, EC 3.1.3.82
  D-glycero-beta-D-manno-heptose 1,7-bisphosphate + H2O = D-glycero-beta-D-manno-heptose 1-phosphate + phosphate [RHEA:28518]
  Cofactors: Mg(2+), Zn(2+)
  Location: Cytoplasm
Member: ADP-L-glycero-D-manno-heptose-6-epimerase, gene hldD (NMA1037), UniProt Q9JQX8, EC 5.1.3.20
  ADP-D-glycero-beta-D-manno-heptose = ADP-L-glycero-beta-D-manno-heptose [RHEA:17577]
  Cofactors: NADP(+)
  Function: Catalyzes the interconversion between ADP-D-glycero-beta-D-manno-heptose and ADP-L-glycero-beta-D-manno-heptose via an epimerization at carbon 6 of the heptose.
